Trinitrobenzenesulfonic Acid (part 2 of 2)
Mus musculus, Comparative Toxicogenomics Database, MeSH D014302

- D-JNKI-1 inhibits the reaction [Trinitrobenzenesulfonic Acid results in increased expression of MAPK9 protein] (PMID 22427801)
- sinomenine inhibits the reaction [Trinitrobenzenesulfonic Acid results in increased expression of MIR155 mRNA] (PMID 24066068)
- Curcumin inhibits the reaction [Trinitrobenzenesulfonic Acid results in increased expression of MMP14 mRNA] (PMID 18200517)
- Curcumin inhibits the reaction [Trinitrobenzenesulfonic Acid results in increased expression of MMP2 mRNA] (PMID 18200517)
- 17-hydroxy-4,7,10,13,15,19-docosahexaenoic acid inhibits the reaction [Trinitrobenzenesulfonic Acid results in increased activity of MPO protein] (PMID 21724996)
- 7,14-dihydroxydocosa-4,8,10,12,16,19-hexaenoic acid inhibits the reaction [Trinitrobenzenesulfonic Acid results in increased activity of MPO protein] (PMID 24038091)
- 8-(bis(2-methylphenyl)methyl)-3-phenyl-8-azabicyclo(3.2.1)octan-3-ol inhibits the reaction [Trinitrobenzenesulfonic Acid results in increased activity of MPO protein] (PMID 24345466)
- [cholan-2,3,24-tryl-2,3,24-trisulfate binds to and results in increased activity of NR1I2 protein] inhibits the reaction [Trinitrobenzenesulfonic Acid results in increased expression of MPO protein] (PMID 21599020)
- cholan-2,3,24-tryl-2,3,24-trisulfate inhibits the reaction [Trinitrobenzenesulfonic Acid results in increased expression of MPO protein] (PMID 21599020)
- ginsenoside Re inhibits the reaction [Trinitrobenzenesulfonic Acid results in increased activity of MPO protein] (PMID 22849695)
- Huangqin-Tang inhibits the reaction [Trinitrobenzenesulfonic Acid results in increased activity of MPO protein] (PMID 25576893)
- icilin inhibits the reaction [Trinitrobenzenesulfonic Acid results in increased activity of MPO protein] (PMID 23596210)
- J 113397 inhibits the reaction [8-(bis(2-methylphenyl)methyl)-3-phenyl-8-azabicyclo(3.2.1)octan-3-ol inhibits the reaction [Trinitrobenzenesulfonic Acid results in increased activity of MPO protein]] (PMID 24345466)
- lancemaside A inhibits the reaction [Trinitrobenzenesulfonic Acid results in increased activity of MPO protein] (PMID 19956958)
- Mesalamine inhibits the reaction [Trinitrobenzenesulfonic Acid results in increased activity of MPO protein] (PMID 25079872)
- morphiceptin analog affects the reaction [Trinitrobenzenesulfonic Acid results in increased activity of MPO protein] (PMID 25149976)
- notoginsenoside R1 inhibits the reaction [Trinitrobenzenesulfonic Acid results in increased activity of MPO protein] (PMID 25472953)
- Plant Extracts inhibits the reaction [Trinitrobenzenesulfonic Acid results in increased activity of MPO protein] (PMID 25079872)
- resolvin D1 inhibits the reaction [Trinitrobenzenesulfonic Acid results in increased activity of MPO protein] (PMID 21724996)
- resolvin D2 inhibits the reaction [Trinitrobenzenesulfonic Acid results in increased activity of MPO protein] (PMID 21724996)
- [Rifaximin binds to and results in increased activity of NR1I2 protein] inhibits the reaction [Trinitrobenzenesulfonic Acid results in increased expression of MPO protein] (PMID 21599020)
- Rifaximin inhibits the reaction [Trinitrobenzenesulfonic Acid results in increased expression of MPO protein] (PMID 21599020)
- RN 1734 inhibits the reaction [Trinitrobenzenesulfonic Acid results in increased activity of MPO protein] (PMID 22882778)
- Ruthenium Red inhibits the reaction [Trinitrobenzenesulfonic Acid results in increased activity of MPO protein] (PMID 22882778)
- sinomenine inhibits the reaction [Trinitrobenzenesulfonic Acid results in increased activity of MPO protein] (PMID 24066068)
- stattic inhibits the reaction [Trinitrobenzenesulfonic Acid results in increased activity of MPO protein] (PMID 25740948)
- Sulfasalazine inhibits the reaction [Trinitrobenzenesulfonic Acid results in increased activity of MPO protein] (PMID 25576893)
- Curcumin inhibits the reaction [Trinitrobenzenesulfonic Acid results in decreased expression of MRPL47 mRNA] (PMID 18200517)
- Curcumin inhibits the reaction [Trinitrobenzenesulfonic Acid results in increased expression of MSN mRNA] (PMID 18200517)
- Curcumin inhibits the reaction [Trinitrobenzenesulfonic Acid results in decreased expression of NMT2 mRNA] (PMID 18200517)
- Minocycline inhibits the reaction [Trinitrobenzenesulfonic Acid results in increased expression of NOS2 mRNA] (PMID 19285099)
- NOS2 protein affects the susceptibility to Trinitrobenzenesulfonic Acid (PMID 17449036)
- seryl-leucyl-isoleucyl-glycyl--arginyl-leucinamide inhibits the reaction [Trinitrobenzenesulfonic Acid results in increased expression of NOS2 mRNA] (PMID 11717450)
- soyasaponin I inhibits the reaction [Trinitrobenzenesulfonic Acid results in increased expression of NOS2 protein] (PMID 20923188)
- [cholan-2,3,24-tryl-2,3,24-trisulfate binds to and results in increased activity of NR1I2 protein] inhibits the reaction [Trinitrobenzenesulfonic Acid results in increased expression of TNF protein] (PMID 21599020)
- [Rifaximin binds to and results in increased activity of NR1I2 protein] inhibits the reaction [Trinitrobenzenesulfonic Acid results in increased expression of TNF protein] (PMID 21599020)
- NTS protein promotes the reaction [Trinitrobenzenesulfonic Acid results in increased expression of VWF protein] (PMID 25307345)
- NTSR1 protein affects the reaction [Trinitrobenzenesulfonic Acid results in increased expression of VEGFA mRNA] (PMID 25307345)
- NTSR1 protein results in increased susceptibility to Trinitrobenzenesulfonic Acid (PMID 25307345)
- Dexamethasone inhibits the reaction [Trinitrobenzenesulfonic Acid results in decreased expression of OCLN mRNA] (PMID 25307695)
- ginsenoside Re inhibits the reaction [Trinitrobenzenesulfonic Acid results in decreased expression of OCLN protein] (PMID 22849695)
- Curcumin inhibits the reaction [Trinitrobenzenesulfonic Acid results in increased expression of OSMR mRNA] (PMID 18200517)
- Curcumin inhibits the reaction [Trinitrobenzenesulfonic Acid results in increased expression of PDPN mRNA] (PMID 18200517)
- Curcumin inhibits the reaction [Trinitrobenzenesulfonic Acid results in increased expression of PGS1 mRNA] (PMID 18200517)
- Curcumin inhibits the reaction [Trinitrobenzenesulfonic Acid results in decreased expression of PHOX2 mRNA] (PMID 18200517)
- Curcumin inhibits the reaction [Trinitrobenzenesulfonic Acid results in increased expression of PLA2G2A mRNA] (PMID 18200517)
- Curcumin inhibits the reaction [Trinitrobenzenesulfonic Acid results in increased expression of PLOD2 mRNA] (PMID 18200517)
- Curcumin inhibits the reaction [Trinitrobenzenesulfonic Acid results in increased expression of PTGS2 mRNA] (PMID 18200517)
- Huangqin-Tang inhibits the reaction [Trinitrobenzenesulfonic Acid results in increased expression of PTGS2 protein] (PMID 25576893)
- lancemaside A inhibits the reaction [Trinitrobenzenesulfonic Acid results in increased expression of PTGS2 protein] (PMID 19956958)
- seryl-leucyl-isoleucyl-glycyl--arginyl-leucinamide inhibits the reaction [Trinitrobenzenesulfonic Acid results in increased expression of PTGS2 mRNA] (PMID 11717450)
- soyasaponin I inhibits the reaction [Trinitrobenzenesulfonic Acid results in increased expression of PTGS2 protein] (PMID 20923188)
- Sulfasalazine inhibits the reaction [Trinitrobenzenesulfonic Acid results in increased expression of PTGS2 protein] (PMID 19956958, 25576893)
- Curcumin inhibits the reaction [Trinitrobenzenesulfonic Acid results in increased expression of PTPRO mRNA] (PMID 18200517)
- Curcumin inhibits the reaction [Trinitrobenzenesulfonic Acid results in increased expression of PTX3 mRNA] (PMID 18200517)
- Curcumin inhibits the reaction [Trinitrobenzenesulfonic Acid results in increased expression of RBP1 mRNA] (PMID 18200517)
- Curcumin inhibits the reaction [Trinitrobenzenesulfonic Acid results in increased expression of REG3A mRNA] (PMID 18200517)
- Curcumin inhibits the reaction [Trinitrobenzenesulfonic Acid results in increased expression of REG3D mRNA] (PMID 18200517)
- Curcumin inhibits the reaction [Trinitrobenzenesulfonic Acid results in increased expression of REG3G mRNA] (PMID 18200517)
- lancemaside A inhibits the reaction [Trinitrobenzenesulfonic Acid results in increased phosphorylation of RELA protein] (PMID 19956958)
- Sulfasalazine inhibits the reaction [Trinitrobenzenesulfonic Acid results in increased phosphorylation of RELA protein] (PMID 19956958)
- Curcumin inhibits the reaction [Trinitrobenzenesulfonic Acid results in increased expression of RETNLB mRNA] (PMID 18200517)
- Curcumin inhibits the reaction [Trinitrobenzenesulfonic Acid results in decreased expression of RREB1 mRNA] (PMID 18200517)
- Curcumin inhibits the reaction [Trinitrobenzenesulfonic Acid results in increased expression of S100A8 mRNA] (PMID 18200517)
- Curcumin inhibits the reaction [Trinitrobenzenesulfonic Acid results in increased expression of S100A9 mRNA] (PMID 18200517)
- Curcumin inhibits the reaction [Trinitrobenzenesulfonic Acid results in increased expression of SERPINA3 mRNA] (PMID 18200517)
- Curcumin inhibits the reaction [Trinitrobenzenesulfonic Acid results in increased expression of SERPINE2 mRNA] (PMID 18200517)
- Curcumin inhibits the reaction [Trinitrobenzenesulfonic Acid results in decreased expression of SLC20A1 mRNA] (PMID 18200517)
- Curcumin inhibits the reaction [Trinitrobenzenesulfonic Acid results in decreased expression of SLC30A10 mRNA] (PMID 18200517)
- Curcumin inhibits the reaction [Trinitrobenzenesulfonic Acid results in increased expression of SLPI mRNA] (PMID 18200517)
- Curcumin inhibits the reaction [Trinitrobenzenesulfonic Acid results in decreased expression of SMPX mRNA] (PMID 18200517)
- Curcumin inhibits the reaction [Trinitrobenzenesulfonic Acid results in increased expression of SPARC mRNA] (PMID 18200517)
- Indomethacin promotes the reaction [Trinitrobenzenesulfonic Acid results in increased expression of SPARC mRNA] (PMID 17994277)
- Tretinoin promotes the reaction [Trinitrobenzenesulfonic Acid results in increased expression of SPARC mRNA] (PMID 17994277)
- Trinitrobenzenesulfonic Acid promotes the reaction [SPP1 protein results in increased susceptibility to Dinitrofluorobenzene] (PMID 14555839)
- Curcumin inhibits the reaction [Trinitrobenzenesulfonic Acid results in increased expression of SRM mRNA] (PMID 18200517)
- stattic inhibits the reaction [Trinitrobenzenesulfonic Acid results in increased phosphorylation of STAT3 protein] (PMID 25740948)
- Curcumin inhibits the reaction [Trinitrobenzenesulfonic Acid results in increased expression of SULF2 mRNA] (PMID 18200517)
- TACR1 gene mutant form inhibits the reaction [Trinitrobenzenesulfonic Acid results in increased expression of TGFB1 protein] (PMID 20889569)
- TACR1 gene mutant form inhibits the reaction [Trinitrobenzenesulfonic Acid results in increased expression of VIM mRNA] (PMID 20889569)
- TACR1 protein affects the susceptibility to Trinitrobenzenesulfonic Acid (PMID 20889569)
- Anisomycin inhibits the reaction [TES protein inhibits the reaction [Trinitrobenzenesulfonic Acid results in increased expression of TNF mRNA]] (PMID 39237074)
- Anisomycin inhibits the reaction [TES protein inhibits the reaction [Trinitrobenzenesulfonic Acid results in increased expression of TNF protein]] (PMID 39237074)
- TES protein inhibits the reaction [Trinitrobenzenesulfonic Acid results in decreased expression of TJP1 protein] (PMID 39237074)
- TES protein inhibits the reaction [Trinitrobenzenesulfonic Acid results in increased expression of TNF mRNA] (PMID 39237074)
- TES protein inhibits the reaction [Trinitrobenzenesulfonic Acid results in increased expression of TNF protein] (PMID 39237074)
- 6-diphenylmethyl-5-(5-isopropyl-2-methoxybenzylamino)-1-azabicyclo(2.2.2)octane-3-carboxylic acid inhibits the reaction [Trinitrobenzenesulfonic Acid results in increased expression of TGFB1 protein] (PMID 20889569)
- [Rifaximin co-treated with Trinitrobenzenesulfonic Acid] results in increased expression of TGFB1 protein (PMID 21599020)
- stattic inhibits the reaction [Trinitrobenzenesulfonic Acid results in increased expression of TGFB1 mRNA] (PMID 25740948)
- Curcumin inhibits the reaction [Trinitrobenzenesulfonic Acid results in increased expression of TGM2 mRNA] (PMID 18200517)
- Curcumin inhibits the reaction [Trinitrobenzenesulfonic Acid results in increased expression of THBS1 mRNA] (PMID 18200517)
- Curcumin inhibits the reaction [Trinitrobenzenesulfonic Acid results in increased expression of THY1 mRNA] (PMID 18200517)
- Curcumin inhibits the reaction [Trinitrobenzenesulfonic Acid results in increased expression of TIMP1 mRNA] (PMID 18200517)
- ginsenoside Re inhibits the reaction [Trinitrobenzenesulfonic Acid results in decreased expression of TJP1 protein] (PMID 22849695)
- lancemaside A inhibits the reaction [Trinitrobenzenesulfonic Acid results in increased expression of TLR4 protein] (PMID 19956958)
- Sulfasalazine inhibits the reaction [Trinitrobenzenesulfonic Acid results in increased expression of TLR4 protein] (PMID 19956958)
- Curcumin inhibits the reaction [Trinitrobenzenesulfonic Acid results in decreased expression of TMT1A mRNA] (PMID 18200517)
- Curcumin inhibits the reaction [Trinitrobenzenesulfonic Acid results in increased expression of TNC mRNA] (PMID 18200517)
- cholan-2,3,24-tryl-2,3,24-trisulfate inhibits the reaction [Trinitrobenzenesulfonic Acid results in increased expression of TNF protein] (PMID 21599020)
- Curcumin inhibits the reaction [Trinitrobenzenesulfonic Acid results in increased expression of TNF mRNA] (PMID 18200517)
- dai-kenchu-to inhibits the reaction [Trinitrobenzenesulfonic Acid results in increased expression of TNF] (PMID 21122500)
- D-JNKI-1 inhibits the reaction [Trinitrobenzenesulfonic Acid results in increased expression of TNF protein] (PMID 22427801)
- Huangqin-Tang inhibits the reaction [Trinitrobenzenesulfonic Acid results in increased expression of TNF mRNA] (PMID 25576893)
- icilin inhibits the reaction [Trinitrobenzenesulfonic Acid results in increased expression of TNF protein] (PMID 23596210)
- lancemaside A inhibits the reaction [Trinitrobenzenesulfonic Acid results in increased expression of TNF protein] (PMID 19956958)
- Minocycline inhibits the reaction [Trinitrobenzenesulfonic Acid results in increased expression of TNF mRNA] (PMID 19285099)
- notoginsenoside R1 inhibits the reaction [Trinitrobenzenesulfonic Acid results in increased expression of TNF protein] (PMID 25472953)
- Rifaximin inhibits the reaction [Trinitrobenzenesulfonic Acid results in increased expression of TNF protein] (PMID 21599020)
- seryl-leucyl-isoleucyl-glycyl--arginyl-leucinamide inhibits the reaction [Trinitrobenzenesulfonic Acid results in increased expression of TNF mRNA] (PMID 11717450)
- sinomenine inhibits the reaction [Trinitrobenzenesulfonic Acid results in increased expression of TNF mRNA] (PMID 24066068)
- sinomenine inhibits the reaction [Trinitrobenzenesulfonic Acid results in increased expression of TNF protein] (PMID 24066068)
- soyasaponin Ab inhibits the reaction [Trinitrobenzenesulfonic Acid results in increased expression of TNF protein] (PMID 22060784)
- soyasaponin I inhibits the reaction [Trinitrobenzenesulfonic Acid results in increased expression of TNF protein] (PMID 20923188)
- Sulfasalazine inhibits the reaction [Trinitrobenzenesulfonic Acid results in increased expression of TNF mRNA] (PMID 25576893)
- Sulfasalazine inhibits the reaction [Trinitrobenzenesulfonic Acid results in increased expression of TNF protein] (PMID 19956958)
- TNFRSF25 protein results in increased susceptibility to Trinitrobenzenesulfonic Acid (PMID 20980995)
- TNFSF15 protein results in increased susceptibility to Trinitrobenzenesulfonic Acid (PMID 20980995)
- Curcumin inhibits the reaction [Trinitrobenzenesulfonic Acid results in increased expression of TRIM15 mRNA] (PMID 18200517)
- D-JNKI-1 inhibits the reaction [Trinitrobenzenesulfonic Acid results in increased activity of TRP53 protein] (PMID 22427801)
- Trinitrobenzenesulfonic Acid results in decreased expression of and results in increased metabolism of TRPV5 protein (PMID 23747339)
- Curcumin inhibits the reaction [Trinitrobenzenesulfonic Acid results in increased expression of TYROBP mRNA] (PMID 18200517)
- Curcumin inhibits the reaction [Trinitrobenzenesulfonic Acid results in decreased expression of UGT2B5 mRNA] (PMID 18200517)
- Curcumin inhibits the reaction [Trinitrobenzenesulfonic Acid results in increased expression of VCAN mRNA] (PMID 18200517)
- 6-diphenylmethyl-5-(5-isopropyl-2-methoxybenzylamino)-1-azabicyclo(2.2.2)octane-3-carboxylic acid inhibits the reaction [Trinitrobenzenesulfonic Acid results in increased expression of VIM mRNA] (PMID 20889569)

Effects on cell and tissue processes:
- NTSR1 protein affects the reaction [Trinitrobenzenesulfonic Acid results in increased angiogenesis], in Colon (PMID 25307345)
- Trinitrobenzenesulfonic Acid results in increased angiogenesis, in Colon (PMID 25307345)
- Trinitrobenzenesulfonic Acid affects blood circulation, in Intestinal Mucosa (PMID 19645018)
- 6-diphenylmethyl-5-(5-isopropyl-2-methoxybenzylamino)-1-azabicyclo(2.2.2)octane-3-carboxylic acid affects the reaction [TACR1 gene mutant form inhibits the reaction [Trinitrobenzenesulfonic Acid results in increased collagen fibril organization]], in Colon (PMID 20889569)
- 6-diphenylmethyl-5-(5-isopropyl-2-methoxybenzylamino)-1-azabicyclo(2.2.2)octane-3-carboxylic acid inhibits the reaction [Trinitrobenzenesulfonic Acid results in increased collagen fibril organization], in Colon (PMID 20889569)
- TACR1 gene mutant form inhibits the reaction [Trinitrobenzenesulfonic Acid results in increased collagen fibril organization], in Colon (PMID 20889569)
- Trinitrobenzenesulfonic Acid results in increased collagen fibril organization, in Colon (PMID 20889569)
- 6-diphenylmethyl-5-(5-isopropyl-2-methoxybenzylamino)-1-azabicyclo(2.2.2)octane-3-carboxylic acid affects the reaction [TACR1 gene mutant form inhibits the reaction [Trinitrobenzenesulfonic Acid results in increased fibroblast migration]], in Colon (PMID 20889569)
- 6-diphenylmethyl-5-(5-isopropyl-2-methoxybenzylamino)-1-azabicyclo(2.2.2)octane-3-carboxylic acid inhibits the reaction [Trinitrobenzenesulfonic Acid results in increased fibroblast migration], in Colon (PMID 20889569)
- TACR1 gene mutant form inhibits the reaction [Trinitrobenzenesulfonic Acid results in increased fibroblast migration], in Colon (PMID 20889569)
- Trinitrobenzenesulfonic Acid results in increased fibroblast migration, in Colon (PMID 20889569)
- Plant Extracts inhibits the reaction [Trinitrobenzenesulfonic Acid results in increased hydrogen peroxide biosynthetic process], in Colon (PMID 25079872)
- Trinitrobenzenesulfonic Acid results in increased hydrogen peroxide biosynthetic process, in Colon (PMID 25079872)
- ginsenoside Re inhibits the reaction [Trinitrobenzenesulfonic Acid results in increased I-kappaB kinase/NF-kappaB signaling] (PMID 22849695)
- Trinitrobenzenesulfonic Acid results in increased I-kappaB kinase/NF-kappaB signaling (PMID 22849695)
- Trinitrobenzenesulfonic Acid results in increased inflammatory response, in T-Lymphocytes (PMID 27783946)
- sinomenine inhibits the reaction [Trinitrobenzenesulfonic Acid results in increased leukocyte migration], in Colon (PMID 24066068)
- Trinitrobenzenesulfonic Acid results in increased leukocyte migration, in Colon (PMID 24066068)
- 8-(bis(2-methylphenyl)methyl)-3-phenyl-8-azabicyclo(3.2.1)octan-3-ol inhibits the reaction [Trinitrobenzenesulfonic Acid results in increased leukocyte migration involved in inflammatory response], in Colon (PMID 24345466)
- J 113397 inhibits the reaction [8-(bis(2-methylphenyl)methyl)-3-phenyl-8-azabicyclo(3.2.1)octan-3-ol inhibits the reaction [Trinitrobenzenesulfonic Acid results in increased leukocyte migration involved in inflammatory response]], in Colon (PMID 24345466)
- Trinitrobenzenesulfonic Acid results in increased leukocyte migration involved in inflammatory response, in Colon (PMID 24345466)
- Huangqin-Tang inhibits the reaction [Trinitrobenzenesulfonic Acid results in increased neutrophil migration], in Colon (PMID 25576893)
- Sulfasalazine inhibits the reaction [Trinitrobenzenesulfonic Acid results in increased neutrophil migration], in Colon (PMID 25576893)
- Trinitrobenzenesulfonic Acid results in increased neutrophil migration, in Colon (PMID 25307345, 25576893)
- TES protein inhibits the reaction [[Trinitrobenzenesulfonic Acid affects regulation of transepithelial transport] which results in increased transport of fluorescein isothiocyanate dextran], in Intestines (PMID 39237074)
- Trinitrobenzenesulfonic Acid affects regulation of transepithelial transport, in Intestines (PMID 39237074)
- [Trinitrobenzenesulfonic Acid affects regulation of transepithelial transport] which results in increased transport of fluorescein isothiocyanate dextran, in Intestines (PMID 39237074)
